RHEA:50724: (E)-4-hydroxyphenylacetaldehyde oxime = (Z)-(4-hydroxyphenyl)acetaldehyde oxime

Left side:
- (E)-4-hydroxyphenylacetaldehyde oxime [(E)-(4-hydroxyphenyl)acetaldehyde oxime]: CHEBI:15666; formula C8H9NO2, charge 0; SMILES O/N=C/Cc1ccc(O)cc1
Right side:
- (Z)-(4-hydroxyphenyl)acetaldehyde oxime: CHEBI:15667; formula C8H9NO2, charge 0; SMILES O/N=C\Cc1ccc(O)cc1
Reaction SMILES (left to right): [H]/C(CC1=CC=C(O)C=C1)=N\O>>[H]/C(CC1=CC=C(O)C=C1)=N/O
Status: approved, chemically balanced.
Cross-references: MetaCyc RXN-18144; KEGG R11442
Comment: RHEA:50724 part of RHEA:18401

Enzymes curated in Swiss-Prot (1 proteins, 1 organisms):
- Sorghum bicolor (Sorghum) (Sorghum vulgare): CYP71E1, 4-hydroxyphenylacetaldehyde oxime monooxygenase (O48958; physiological direction left-to-right; experimental; PMID:26361733)

Literature: PMID:15665094, PMID:12114576, PMID:26361733
